MNXR204060: reaction in the MetaNetX namespace

Reaction: (3R,5S)-fluvastatin (MNXM1368308) + O2 (MNXM735438) + NADPH (MNXM738702) = 6-hydroxy-fluvastatin (MNXM1581264) + NADP(+) (MNXM5) + H2O (WATER)
Not balanced or not checked.

The same reaction in each source database:
- VMH 6OHFVShc: O2 + h + Nicotinamide adenine dinucleotide phosphate - reduced + fluvastatin => Water + Nicotinamide adenine dinucleotide phosphate + 6-hydroxy-fluvastatin
